A compound

Properties:
Formula: C35H38N2O6
Exact mass: 582.2730
Mol weight: 582.68

Reactions:
(S)-Coclaurine + (R)-N-Methylcoclaurine + [Reduced NADPH---hemoprotein reductase] + Oxygen <=> this compound + [Oxidized NADPH---hemoprotein reductase] + 2 H2O (R05210, EC 1.14.19.66)

Pathways:
Isoquinoline alkaloid biosynthesis (map00950)

Classification:
Phytochemical compounds > Alkaloids > Alkaloids derived from tyrosine > Isoquinoline alkaloids

This compound is 2'-Norberbamunine.
KEGG compound C06512

Cross-references:
PubChem: 8743
ChEBI: 845
J-GLOBAL: J2.392.460I
